Complex: Rixosome RNA degradation complex
Organism: Homo sapiens
Complex Portal accession: CPX-8081
Also called: Rix1 complex; Five Friends of Methylated Chtop complex; 5FMC complex

Role in ribosomal RNA (rRNA) processing and ribosome biogenesis. The LAS1L endonuclease subunit cleaves within the rRNA internal transcribed spacer 2 and generates a precursor with a 5'-OH group. The NOL9 polynucleotide kinase subunit then phosphorylates the precursor, leading to XRN2 (Q9H0D6)-mediated trimming and the generation of mature 26S rRNA. Associates with Polycomb repressive complexes 1 and 2 and is recruited to Polycomb target genes, where it promotes degradation of nascent RNA and release of DNA-directed RNA polymerase II complex (CPX-2387/CPX-7481). Recruited by CHTOP (Q9Y3Y2) when this chromatin-bound protein is arginine-methylated by PRMT1 (Q99873).

Properties: The dimeric PELP1-WDR18-TEX10-LAS1L forms the core scaffold of the rixosome complex. A LAS1L helical domain appears to contact the helix at the C-terminal end of WDR18, which emerges from the central cavity of the PELP1 dimer.

Gene Ontology: nucleus (GO:0005634); polynucleotide 5'-hydroxyl-kinase activity (GO:0051731); cleavage in ITS2 between 5.8S rRNA and LSU-rRNA of tricistronic rRNA transcript (SSU-rRNA, 5.8S rRNA, LSU-rRNA) (GO:0000448); RNA binding (GO:0003723); rixosome complex (GO:0120330)

Components:
1. NOL9 (Polynucleotide 5'-hydroxyl-kinase NOL9, UniProt Q5SY16), 2 copies
2. PELP1 (Proline-, glutamic acid- and leucine-rich protein 1, UniProt Q8IZL8), 2 copies
3. WDR18 (WD repeat-containing protein 18, UniProt Q9BV38), 2 copies
4. SENP3 (Sentrin-specific protease 3, UniProt Q9H4L4)
5. MDN1 (Midasin, UniProt Q9NU22)
6. TEX10 (Testis-expressed protein 10, UniProt Q9NXF1), 2 copies
7. LAS1L (Ribosomal biogenesis protein LAS1L, UniProt Q9Y4W2), 2 copies

EC: 2.7.1., 3.1
Reactome: R-HSA-6791562
PDB structures: 7UWF, 9DUN, 9DUO, 9DUM
EMDB maps: EMD-26831, EMD-47171, EMD-47172, EMD-47170
hu.MAP: huMAP3_05508.1, huMAP3_05015.1, huMAP3_05927.1
Evidence: biological system reconstruction evidence based on inference from background scientific knowledge used in manual assertion (ECO:0005547)
References: PMID 22872859, PMID 36351913, PMID 35355014, PMID 40195365